PPP3 (Protein phosphatase 3  (Calcineurin))
Signalling relations curated in SPIKE. Organism: Homo sapiens.

- Complex with members: PPP3R1, PPP3CA
- Downstream: PPP3 activates (+) BAD by dephosphorylation [Pinton 2008, PMID 18955969]